MMP15
Class: enzyme
Family: M10: Matrix metallopeptidase
Genes: human MMP15; mouse Mmp15; rat Mmp15

Ligands:
1. SL422 (inhibitor, inhibition; pKi 7.7; human; PMID 11472217)
2. ilomastat (inhibitor, inhibition; pIC50 8.1; human; PMID 14684295)